# Aclacinomycin T
KEGG compound C18634
Also called: Rhodosaminyl-aklavinone

## Properties
  Formula: C30H35NO10
  Exact mass: 569.2261
  Mol weight: 569.60

## Reactions
  Aklavinone + dTDP-beta-L-rhodosamine <=> Aclacinomycin T + dTDP (R09331, EC 2.4.1.326)
  Aclacinomycin T + dTDP-2-deoxy-beta-L-fucose <=> Aclacinomycin S + dTDP (R09332, EC 2.4.1.327)
  Aclacinomycin T + H2O <=> 15-Demethylaclacinomycin T + Methanol (R10545, EC 3.1.1.95)

## Pathways
  Biosynthesis of type II polyketide products (map01057)
  Biosynthesis of secondary metabolites (map01110)

## Classification
  Lipids > PK  Polyketides > PK13 Aromatic polyketides > PK1305 Anthracyclinones

## Cross-references
  CAS: 60504-57-6
  PubChem: 124489308
  ChEBI: 74351
  PDB-CCD: 3VL[PDBj]
